Organism: Bryantella formatexigens DSM 14469
Source: RegPrecise 3
Regulator type: Transcription factor
Regulation mode: repressor
Size: 1 genes in 1 operons
Method: comparative genomics reconstruction; positions are relative to the first gene's start codon

Regulated operons:
Operon niaY
  Site: TGCAGGTGACAAGACACTTGAC at -42 (score 5.6)
  niaY (BRYFOR_01996): Predicted nicotinate-regulated transporter NiaY

Regulon: NiaR regulon
Biological process: NAD biosynthesis
Effector: Niacin
Regulator family: NiaR
Regulator locus tag: BRYFOR_01997
Regulog: NiaR - Clostridia-3
